Reaction: beta-D-glucose (MNXM1364060) + H(+) (MNXM1) + 2,4-dinitrophenol (MNXM34532) = 2,4-Dinitrophenyl-alpha-D-glucopyranoside (MNXM164085) + H2O (WATER)
Mass and charge balanced.
Compounds:
- beta-D-glucose (MNXM1364060; chebi:15903), C6H12O6, charge 0, SMILES OC[C@H]1O[C@@H](O)[C@H](O)[C@@H](O)[C@@H]1O
- H(+) (MNXM1; mnx:PROTON), H, charge 1, SMILES [H+]
- 2,4-dinitrophenol (MNXM34532; chebi:84561), C6H3N2O5, charge -1, SMILES O=[N+]([O-])C1=CC=C([O-])C([N+](=O)[O-])=C1
- 2,4-Dinitrophenyl-alpha-D-glucopyranoside (MNXM164085; sabiorkM:22991), C12H14N2O10, charge 0, SMILES O=[N+]([O-])C1=CC([N+](=O)[O-])=C(O[C@H]2O[C@H](CO)[C@@H](O)[C@H](O)[C@H]2O)C=C1
- H2O (WATER; mnx:WATER), H2O, charge 0, SMILES [H]O[H]

The same reaction in each source database:
- SABIO-RK: H2O + 2,4-Dinitrophenyl-alpha-D-glucopyranoside = beta-D-Glucose + 2,4-Dinitrophenol

Names: glucan 1,4-alpha-glucosidase
EC numbers: 3.2.1.3 (glucan 1,4-alpha-glucosidase)
Source identifiers: SABIO-RK 14106
MetaNetX MNXR132625
